MNXR168949: reaction in the MetaNetX namespace

Reaction: 2 Fe(II)-[cytochrome b5] + O2 + 4alpha-methyl-5alpha-cholest-8-en-3beta-ol = 2 Fe(III)-[cytochrome b5] + 4alpha-hydroxymethyl-5alpha-cholest-8-en-3beta-ol + H2O
Not balanced or not checked.

The same reaction in each source database:
- Rhea 46836: 4alpha-methyl-5alpha-cholest-8-en-3beta-ol + 2 Fe(II)-[cytochrome b5] + O2 + 2 H(+) = 4alpha-hydroxymethyl-5alpha-cholest-8-en-3beta-ol + 2 Fe(III)-[cytochrome b5] + H2O
